Possible Homo sapiens genes, matched automatically to the figure's text: AHR, IL1B, NLRP3, PPT1, CD36, GPR35, TAAR1, HTR4, HTR7, TCF7

Caption: Multi-layered regulation of innate immunity by AAA metabolites. Host- and microbiota--derived aromatic amino acid (AAA) metabolites orchestrate innate immune responses through diverse signaling and epigenetic pathways. In dendritic cells (DCs), tryptophan-derived ligands (IAA, IPyA and 3-HAA) activate AHR to drive IL-22/TGF-β-mediated mucosal homeostasis. Kynurenine acts as an intercellular messenger: cDC1-derived kynurenine induces IDO1 expression in cDC2s via an AHR-dependent feedback loop, conferring a stable tolerogenic phenotype. Serotonin modulates DC function through HTR4/7-cAMP-PKA signaling to shift cytokine profiles (increases IL-1β/IL-8 and decreases IL-12/TNF-α) or via HTR3-mediated depolarization to increase migration. In macrophages, metabolites have different effects on polarization. Tryptamine, IPA, and IA suppress pro-inflammatory cytokines (TNF-α, IL-6, and IL-1β) through the AHR, PXR, and NRF2 pathways. Conversely, phenylpyruvate promotes NLRP3 inflammasome assembly by inhibiting PPT1-mediated depalmitoylation at Cys6, driving IL-1β production. Additionally, 5-HIAA and phenethylamine enhance chemotaxis and inflammation via GPR35 and TAAR1, respectively. With respect to ILC3s and NK cells, IAld activates AHR-IL-22 signaling in ILC3s to support epithelial repair. In NK cells, tryptamine enhances cytotoxicity (granzyme B, perforin) through AHR, whereas IPA promotes NK cell generation via H3K27ac-mediated upregulation of TCF-1. 3-HAA 3-hydroxyanthranilic acid, 5-HIAA 5-hydroxyindoleacetic acid, AHR aryl hydrocarbon receptor, cDC conventional dendritic cell, HTR 5-hydroxytryptamine receptor, IA indole-3-acrylic acid, IAA indole-3-acetic acid, IAld indole-3-carboxaldehyde, IDO1 indoleamine 2,3-dioxygenase 1, ILC3 group 3 innate lymphoid cell, IPA indole-3-propionic acid, IPyA indole-3-pyruvic acid, NK natural killer, NLRP3 NLR family pyrin domain containing 3, PPT1 palmitoyl-protein thioesterase 1, PXR pregnane X receptor, TAAR1 trace amine-associated receptor 1
Paper: Integrating host-microbiota metabolic networks: how aromatic amino acids shape immune homeostasis and affect disease progression. Yanan Zhang, et al. Cell Mol Immunol. 2026 Jun 1;23(7). PMC13315882, F2
Pathway figure: Multi-layered regulation of innate immunity by AAA metabolites
